spore germination protein PF
KEGG ortholog K06304
Symbol: gerPF

Genes in model organisms:
* Bacillus subtilis subsp. subtilis 168: gerPF
